Phenylpropanoid biosynthesis in Populus kitakamiensis (Aspen) (Populus sieboldii x Populus grandidentata)

Class: Aromatic compound metabolism

Member: Caffeic acid 3-O-methyltransferase 1, gene HOMT1, UniProt Q43046, EC 2.1.1.68
  (E)-caffeate + S-adenosyl-L-methionine = (E)-ferulate + S-adenosyl-L-homocysteine + H(+) [RHEA:20225]
  Function: Catalyzes the conversion of caffeic acid to ferulic acid and of 5-hydroxyferulic acid to sinapic acid. The resulting products may subsequently be converted to the corresponding alcohols that are incorporated into lignins.
Member: Caffeic acid 3-O-methyltransferase 3, gene HOMT3, UniProt Q43047, EC 2.1.1.68
  (E)-caffeate + S-adenosyl-L-methionine = (E)-ferulate + S-adenosyl-L-homocysteine + H(+) [RHEA:20225]
Member: Caffeoyl-CoA O-methyltransferase, UniProt P93711, EC 2.1.1.104
  (E)-caffeoyl-CoA + S-adenosyl-L-methionine = (E)-feruloyl-CoA + S-adenosyl-L-homocysteine + H(+) [RHEA:16925]
  Cofactors: a divalent metal cation
  Function: Methylates caffeoyl-CoA to feruloyl-CoA and 5-hydroxyferuloyl-CoA to sinapoyl-CoA. Plays a role in the synthesis of feruloylated polysaccharides. Involved in the reinforcement of the plant cell wall. Also involved in the responding to wounding or pathogen challenge by the increased formation of cell wall-bound ferulic acid polymers.
